MNXR203917: reaction in the MetaNetX namespace

Reaction: S-adenosyl-L-homocysteine + H(+) + Tacrolimus = S-adenosyl-L-methionine + 31-DMT or M-II, 31-O-desmethyl tacrolimus
Mass and charge balanced.
Compounds:
- S-adenosyl-L-homocysteine (MNXM1102167; chebi:57856), C14H20N6O5S, charge 0, SMILES NC1=NC=NC2=C1N=CN2[C@@H]1O[C@H](CSCC[C@H]([NH3+])C(=O)[O-])[C@@H](O)[C@H]1O
- H(+) (MNXM1; mnx:PROTON), H, charge 1, SMILES [H+]
- Tacrolimus (MNXM737804; hmdb:HMDB0015002), C44H69NO12, charge 0, SMILES C=CC[C@@H]1/C=C(/C)C[C@H](C)C[C@H](OC)[C@H]2O[C@@](O)(C(=O)C(=O)N3CCCC[C@H]3C(=O)O[C@H](/C(C)=C/[C@@H]3CC[C@@H](O)[C@H](OC)C3)[C@H](C)[C@@H](O)CC1=O)[C@H](C)C[C@@H]2OC
- S-adenosyl-L-methionine (MNXM1363767; chebi:59789), C15H23N6O5S, charge 1, SMILES C[S+](CC[C@H]([NH3+])C(=O)[O-])C[C@H]1O[C@@H](N2C=NC3=C2N=CN=C3N)[C@H](O)[C@@H]1O
- 31-DMT or M-II, 31-O-desmethyl tacrolimus (MNXM1560264; vmhM:31dmt), C43H67NO12, charge 0, SMILES C=CCC1/C=C(/C)CC(C)CC(OC)C2OC(O)(C(=O)C(=O)N3CCCCC3C(=O)OC(/C(C)=C/C3CCC(O)C(O)C3)C(C)C(O)CC1=O)C(C)CC2OC

The same reaction in each source database:
- VMH 31DMThr: S-Adenosyl-L-homocysteine + h + Tacrolimus => S-Adenosyl-L-methionine + 31-DMT or M-II, 31-O-desmethyl tacrolimus
